tuberonate glucoside biosynthesis

6 reactions in ModelSEED biochemistry, ordered through shared intermediates.

1. RXN-10450.c (rxn20923): H2O + Jasmonic-Acids <=> 2 H+ + 12-Hydroxyjasmonates. dG'0 2.0 +/- 0.4 kcal/mol (eQuilibrator)
2. RXN-10690.c (rxn21045): 12-Hydroxyjasmonates + UDP-GLUCOSE <=> UDP + H+ + Tuberonic acid glucoside. EC 2.4.1.-; dG'0 -3.6 +/- 0.5 kcal/mol (eQuilibrator)
3. RXN-10690.c.metaexp.CPD-11253_CPD-12575 (rxn37028): UDP-glucose + E-12-hydroxyjasmonate <=> UDP + H+ + Tuberonic acid glucoside. EC 2.4.1.-; dG'0 -3.0 +/- 0.6 kcal/mol (eQuilibrator)
4. RXN-10450.c.metaexp.CPD-11253_CPD-734 (rxn37020): H2O + Jasmonate <=> 2 H+ + E-12-hydroxyjasmonate. dG'0 2.0 +/- 0.4 kcal/mol (eQuilibrator)
5. RXN-10450.c.metaexp.CPD-11260_CPD-731 (rxn37021): H2O + (+)-7-Isojasmonic acid <=> 2 H+ + Z-12-hydroxyjasmonate. dG'0 2.0 +/- 0.4 kcal/mol (eQuilibrator)
6. unnamed reaction (rxn48336): NADPH + O2 + H+ + Jasmonate => H2O + NADP + E-12-hydroxyjasmonate. EC 1.14.13.228

Classes: Inactivation; Activation/Inactivation/Interconversion